Drug: Amlodipine and celecoxib
KEGG drug D11705
Also called: Consensi (TN)

Properties
- Component: (Amlodipine | Amlodipine besylate | Amlodipine maleate), Celecoxib

Efficacy
- Antihypertensive, Anti-inflammatory

Diseases
- Hypertension

Classification
- Anatomical Therapeutic Chemical (ATC) classification > C CARDIOVASCULAR SYSTEM > C08 CALCIUM CHANNEL BLOCKERS > C08C SELECTIVE CALCIUM CHANNEL BLOCKERS WITH MAINLY VASCULAR EFFECTS > C08CA Dihydropyridine derivatives > C08CA51 Amlodipine and celecoxib
- USP drug classification > Cardiovascular Agents > Cardiovascular Agents, Combinations > Amlodipine Besylate/ Celecoxib

Comment
- Treatment to amlodipine for hypertension and celecoxib for osteoarthritis
- ATC code: C08CA51

Cross-references
- PubChem: 405226571
